Activator protein 1 activation
Key event 1793, AOP-Wiki

Level of organisation: Cellular
Upstream events: Activation, JNK
Downstream events: Latent Transforming growth Factor beta expression

Part of:
- Toll-like receptor 4 activation and peroxisome proliferator-activated receptor gamma inactivation leading to pulmonary fibrosis (AOP 347, as key event)